BSN: pathway-derived functional interactions
Reactome functional interaction network. Organism: Homo sapiens.

- BSN is functionally linked, without direction, to [same complex] CTBP2, DNAJC5, OTOF, PCLO, RAB3A, SLC17A8, SYN1, SYP, VAMP2.
- BSN is functionally linked, without direction, to [shared input] SNAP25, STX1A.